# UBE2G2
Organism: Homo sapiens
Modification: ubiquitination
Protein name: Ubiquitin-conjugating enzyme E2 G2

Substrates and sites (the sources may list a subunit or partner of the modifying enzyme):
- DIO2: Lys237 [SIGNOR; PMID 29892818]; Lys244 [SIGNOR; PMID 29892818]